EC 1.7.2.1: nitrite reductase (NO-forming)

Reaction catalysed:
- nitric oxide + Fe(III)-[cytochrome c] + H2O = Fe(II)-[cytochrome c] + nitrite + 2 H(+)
Other names: cd-cytochrome nitrite reductase; cytochrome c-551:O2, NO2(+) oxidoreductase; cytochrome cd; cytochrome cd1; hydroxylamine (acceptor) reductase; methyl viologen-nitrite reductase; nitrite reductase; nitrite reductase (cytochrome; NO-forming); nitrite reductase (cytochrome); Pseudomonas cytochrome oxidase
Comments:
- The reaction is catalyzed by two types of enzymes, found in the perimplasm of denitrifying bacteria.
- One type comprises proteins containing multiple copper centers, the other a heme protein, cytochrome cd1.
- Acceptors include c-type cytochromes such as cytochrome c-550 or cytochrome c-551 from Paracoccus denitrificans or Pseudomonas aeruginosa, and small blue copper proteins such as azurin and pseudoazurin.
- Cytochrome cd1 also has oxidase and hydroxylamine reductase activities.
- May also catalyze the reaction of EC 1.7.99.1 since this is a well-known activity of cytochrome cd1.
- Formerly EC 1.6.6.5, EC 1.7.99.3 and EC 1.9.3.2.
Class: Oxidoreductases (EC 1.-.-.-) > Acting on other nitrogenous compounds as donors (EC 1.7.-.-) > With a cytochrome as acceptor (EC 1.7.2.-)
Rhea reactions: nitric oxide + Fe(III)-[cytochrome c] + H2O = Fe(II)-[cytochrome c] + nitrite + 2 H(+) (RHEA:15233)
Cofactors recorded on its proteins: Cu(+) (11), Cu(2+) (11), FAD (8), heme (5), heme c (4), Cu cation (1)
Pathways recorded on its proteins:
- Nitrogen metabolism; nitrate reduction (denitrification); dinitrogen from nitrate (8)

Swiss-Prot proteins (16 in 16 organisms):
- Achromobacter cycloclastes: nirK (P25006)
- Alcaligenes faecalis: nirK (P38501)
- Alcaligenes xylosoxydans xylosoxydans (Achromobacter xylosoxidans): nirK (P81445)
- Cereibacter sphaeroides (strain ATCC 17025 / ATH 2.4.3) (Rhodobacter sphaeroides): nirK (Q53239)
- Kuenenia stuttgartiensis: P0DV45
- Neisseria gonorrhoeae: aniA (Q02219)
- Neisseria meningitidis serogroup A / serotype 4A (strain DSM 15465 / Z2491): aniA (Q9JTB8)
- Neisseria meningitidis serogroup B (strain ATCC BAA-335 / MC58): aniA (Q9JYE1)
- Neorhizobium galegae (Rhizobium galegae): nirU (Q01537)
- Paracoccus denitrificans (strain Pd 1222): nirS (Q51700)
- Paracoccus pantotrophus (Thiosphaera pantotropha): nirS (P72181)
- Pseudomonas aeruginosa (strain ATCC 15692 / DSM 22644 / CIP 104116 / JCM 14847 / LMG 12228 / 1C / PRS 101 / PAO1): nirS (P24474)
- Pseudomonas chlororaphis (Pseudomonas aureofaciens): nirK (Q06006)
- Rhizobium meliloti (strain 1021) (Ensifer meliloti) (Sinorhizobium meliloti): nirK (Q92Z29)
- Rhizobium sullae (Rhizobium hedysari): nirK (Q60214)
- Stutzerimonas stutzeri (Pseudomonas stutzeri): nirS (P24040)
